Possible Homo sapiens genes, matched automatically to the figure's text: CXCL12, MMP9, CDC42, RUNX3, MYC, CDK6, AURKA, PAK1, CDK1, CCNB1

Caption: Mechanisms underlying CAF-mediated reactivation of dormant cancer. CAFs promote the reactivation of dormant cancer cells through multiple pathways, including the secretion of EVs and exosomes, production of pro-inflammatory factors, activation of ERK signaling pathway, remodeling of the ECM, and regulation of EMT. PGCCs have two states: dormant state and activated state. PGCC-derived IL-6 contributes to CAF formation. However, the role of CAFs in the transition of PGCCs from dormancy to an active state has yet to be fully elucidated RUNX3: RUNX family transcription factor 3, NET: neutrophil extracellular trap, PLK1: polo-like kinase 1, AURK1/B: aurora kinase A/B, CHK1/2: Checkpoint kinase 1/2, PAK1: P21 protein activated kinase 1
Paper: Cross-talk between cancer-associated fibroblasts and dormant cancer cells: current status and promising therapeutic potential. Jiayue Liu, et al. Cancer Cell Int. 2026;26(NA). PMC12817440, F4
Pathway figure: Mechanisms underlying CAF-mediated reactivation of dormant cancer
